EC 2.4.1.10: levansucrase (BRENDA) (part 5 of 8)
Reaction: Sucrose + [6)-beta-D-fructofuranosyl-(2->]n alpha-D-glucopyranoside = D-glucose + [6)-beta-D-fructofuranosyl-(2->]n+1 alpha-D-glucopyranoside

Protein in Niallia circulans: sucrose-inducible [Perez Oseguera 1996]; studied in [Abdel-fattah 2008, El-Refai 2009a, El-Refai 2009b]
Natural substrates and products in Niallia circulans: levan, a polymer of fructose linked by fructofurano side bonds, is produced by the transfructosylation reaction of levansucrase [El-Refai 2009b]; sucrose + beta-D-fructofuranosyl-[(2,6)beta-D-fructofuranosyl-]n alpha-D-glucopyranoside -> D-glucose + beta-D-fructofuranosyl-[(2,6)beta-D-fructofuranosyl-]n+1 alpha-D-glucopyranoside [El-Refai 2009b]
Substrates and products in Niallia circulans: sucrose + (2,6-beta-D-fructosyl)n -> glucose + (2,6-beta-D-fructosyl)n+1 (hydrolase, i.e. invertase, and transferase activities can be altered by modifying reaction conditions) [Perez Oseguera 1996]; sucrose + D-galactose -> ? [Perez Oseguera 1996]; sucrose + D-maltose -> ? [Perez Oseguera 1996]; sucrose + D-sorbitol -> ? (low activity) [Perez Oseguera 1996]; sucrose + inositol -> ? (low activity) [Perez Oseguera 1996]; sucrose + lactose -> ? [Perez Oseguera 1996]; sucrose + methanol -> glucose + methyl-beta-D-fructoside [Perez Oseguera 1996]; sucrose + beta-D-fructofuranosyl-[(2,6)beta-D-fructofuranosyl-]n alpha-D-glucopyranoside -> D-glucose + beta-D-fructofuranosyl-[(2,6)beta-D-fructofuranosyl-]n+1 alpha-D-glucopyranoside (the highest product molecular weight of 38 kDa is reached at 30°C, and gradually decreases at higher temperatures) [El-Refai 2009b]
Metals and ions in Niallia circulans: enzyme activities of free and immobilized enzymes are not affected by Ca2+ [El-Refai 2009a]
Activators (+) in Niallia circulans: levan (increase of transferase not hydrolase activity) [Perez Oseguera 1996]
Inhibitors (-) in Niallia circulans: sucrose (above 300 mM, inhibition of transferase activity, not hydrolase activity) [Perez Oseguera 1996]; Cu2+ (20 ng/ml medium, 42% inhibition of the free enzyme, 80% inhibition of the immobilized enzyme) [El-Refai 2009a]; Fe3+ (20 ng/ml medium, 30% inhibition of the free enzyme, 22% inhibition of the immobilized enzyme) [El-Refai 2009a]; Hg2+ (20 ng/ml medium, 67.5% inhibition of the free enzyme, 54.3% inhibition of the immobilized enzyme) [El-Refai 2009a]; Mn2+ (20 ng/ml medium, 80% inhibition of the free enzyme, 75% inhibition of the immobilized enzyme) [El-Refai 2009a]; Zn2+ (20 ng/ml medium, 75% inhibition of the free enzyme, 70% inhibition of the immobilized enzyme) [El-Refai 2009a]
KM in Niallia circulans: kinetics of free and immobilized enzymes, overview [El-Refai 2009a]
Specific activity in Niallia circulans: enzyme activities with different free and immobilized, whole cell production systems, overview [Abdel-fattah 2008]; 16.82 µmol/min/mg (partially purified free enzyme) [El-Refai 2009a]; 593 µmol/min/mg (partially purified native enzyme) [El-Refai 2009b]
Localisation in Niallia circulans: extracellular [Perez Oseguera 1996, El-Refai 2009a]
Source tissue in Niallia circulans: cell culture (enzyme production is performed by free and differently immobilized cells, maximum yield with 18.47 U/ml is achieved after 48 h in batch shaken culture of the free cells, but immobilized culture technique allows the achievement of relatively high enzyme activities of 5.5-10.75 U/ml with successful repeated utilization of the immobilized cells) [Abdel-fattah 2008]
Variants in Niallia circulans: immobilization of whole cells on Ca-alginate, and on different carriers loaf, stone, wool, ceramic by 0.1% glutaraldehyde, enzyme production in continuous fermentation at 30°C and pH 5.3, enzyme production and activities, and reaction parameters, overview [Abdel-fattah 2008]; enzyme immobilization on wool, leading to higher optimal reaction temperature, low activation energy, higher Km and lower Vmax, compared to the free enzyme, with thermal stability and resistance to chemical denaturation, overview. The immobilized enzyme shows 78.12% of the free enzyme's specific activity [El-Refai 2009a]; formation of enzyme-polysaccharide conjugates at 4°C, variations of activity retained of the glycosylated levansucrase are affected by the carbohydrate residue, which is covalently linked to the enzyme molecule, dextran conjugates show highest, pectin conjugates lowest activity. In general, the glycosylated enzyme retains 25-57% of the original specific activity of the free enzyme [El-Refai 2009b]
Subunits in Niallia circulans: x * 52000, SDS-PAGE [Perez Oseguera 1996]
Molecular weight in Niallia circulans: gel filtration and native PAGE fail to resolve the protein [Perez Oseguera 1996]; 52000 Da (x * 52000, SDS-PAGE) [Perez Oseguera 1996]
pH optimum in Niallia circulans: pI: 4.7 [Perez Oseguera 1996]; 5-7 [Perez Oseguera 1996]; 5.2 (assay at) [Abdel-fattah 2008]; 5.2 (free enzyme) [El-Refai 2009a]; 5.6 (immobilized enzyme) [El-Refai 2009a]; 5.2 [El-Refai 2009b]
pH range in Niallia circulans: 4.4-6.8 (activity range of free and immobilized enzymes, with higher activity of the immobilized enzyme, profiles, overview) [El-Refai 2009a]
Temperature optimum in Niallia circulans: 40 °C [Perez Oseguera 1996]; 50 °C [Perez Oseguera 1996]; 30 °C (assay at) [Abdel-fattah 2008]; 35-40 °C (free and immobilized enzymes) [El-Refai 2009a]; 35-40 °C (free, unmodified enzyme) [El-Refai 2009b]; 40 °C (polysaccharide-conjugated enzyme) [El-Refai 2009b]
Temperature range in Niallia circulans: 25-50 °C [El-Refai 2009a]; 25-50 °C (activity range, activity profiles of free, unmodified and polysaccharide-conjugated enzymes, overview) [El-Refai 2009b]
pH stability in Niallia circulans: 4.4-6.8 (25°C, immobilized and free enzyme, 60 min, highest stability at pH 5.0-6.0, profiles, overview) [El-Refai 2009a]; 4.4-6.8 (activity range, activity profiles of free, unmodified and polysaccharide-conjugated enzymes, overview. Highest, complete stability of both at pH 5.2-5.6) [El-Refai 2009b]
Thermal stability in Niallia circulans: 40 °C (free and immobilized enzymes, 60 min, pH 5.2, completely stable) [El-Refai 2009a]; 50 °C (60 min, pH 5.2, the free enzyme loses 50% activity, the immobilized enzyme loses 40% activity) [El-Refai 2009a]; 60 °C (60 min, pH 5.2, the free enzyme loses over 90% activity, the immobilized enzyme loses 80% activity) [El-Refai 2009a]; 55 °C (partially purified enzyme conjugated with different polysaccharides, 1 h. The glycosylated enzyme retains 25-57% of the original specific activity of the free enzyme dependent on the sugar conjugate type, overview) [El-Refai 2009b]
Purification in Niallia circulans: native extracellular enzyme from cell culture supernatant by ethanol precipitation with 50% v/v ethanol [El-Refai 2009a, El-Refai 2009b]
Names used in Niallia circulans: beta-2,6-fructan: D-glucose-1-fructosyltransferase [El-Refai 2009b]

Protein in Pseudomonas syringae: IFO14086 [Park 2005]; pv. glycinea [Li 2006]; studied in [Laue 2006, Ortiz-Soto 2019, Jakob 2019]; lsc (O68609) (pv. phaseolicola, gene lsc) [Visnapuu 2015]
Natural substrates and products in Pseudomonas syringae: thermo-responsive expression and differential secretion of the enzyme. The extracellular levansucrase is encoded by two functional genes, lscB and lscC. Transcription of lscB and lscC is temperature-dependent. Quantification of Lsc in supernatants and cellular protein samples of mutants defective in either lscB or lscC confirm that LscB secretion at low temperature is due to a combination of thermo-regulated transcription and secretion. LscC accumulates in the periplasmic space [Li 2006]; the product levan has not a major impact on biofilm formation [Laue 2006]; sucrose + [beta-D-fructofuranosyl-(2->6)]n alpha-D-glucopyranoside -> D-glucose + [beta-D-fructofuranosyl-(2->6)]n+1 alpha-D-glucopyranoside [Ortiz-Soto 2019, Jakob 2019]
Substrates and products in Pseudomonas syringae: sucrose + lactose -> lactosucrose [Park 2005]; 2 sucrose -> 6-kestose + D-glucose [Visnapuu 2015]; levan synthesis, the first reaction of levan synthesis is formation of 6-kestose from two molecules of sucrose, one acting as a fructosyl donor and the other as an acceptor. 6-Kestose is further extended through numerous transfructosylation reactions. No activity with raffinose or stachyose [Visnapuu 2015]; sucrose + H2O -> D-glucose + D-fructose [Ortiz-Soto 2019]; sucrose + sucrose -> 1-kestose + 6-kestose + neo-kestose + ? [Ortiz-Soto 2019]
KM in Pseudomonas syringae: 160 mM for sucrose (sucrose hydrolysis, pH 5.8-6.6, 60°C) [Visnapuu 2015]
Function in Pseudomonas syringae: physiological function (in addition to fructooligosaccharides, levansucrases produce polymeric levan, degree of polymerization of which can be very high) [Visnapuu 2015]
Localisation in Pseudomonas syringae: extracellular (predominantly found in the supernatant at 18°C, a temperature fostering virulence of this pathogen) [Li 2006]; extracellular [Visnapuu 2015, Ortiz-Soto 2019]
Source tissue in Pseudomonas syringae: planktonic cell (expression of the levan-forming enzyme, levansucrase, occurrs mainly during early exponential growth of both planktonic and sessile cells) [Laue 2006]; sessile cell (expression of the levan-forming enzyme, levansucrase, occurrs mainly during early exponential growth of both planktonic and sessile cells) [Laue 2006]
Variants in Pseudomonas syringae: D219A (inactive) [Ortiz-Soto 2019]; D300A (the mutant shows 2fold decrease in catalytic efficiency compared to the wild type enzyme) [Ortiz-Soto 2019]; D300N (the mutant shows 4fold decrease in catalytic efficiency compared to the wild type enzyme) [Ortiz-Soto 2019]; D333A (the mutant shows 6fold decrease in catalytic efficiency compared to the wild type enzyme) [Ortiz-Soto 2019]; D333N (the mutant shows 2fold decrease in catalytic efficiency compared to the wild type enzyme) [Ortiz-Soto 2019]; D62A (inactive) [Ortiz-Soto 2019]; E146Q (the mutant shows 2fold decrease in catalytic efficiency compared to the wild type enzyme) [Ortiz-Soto 2019]; E236Q (the mutant shows 42fold decrease in catalytic efficiency compared to the wild type enzyme) [Ortiz-Soto 2019]; E303A (inactive) [Ortiz-Soto 2019]; E303Q (inactive) [Ortiz-Soto 2019]; H321K (the mutant shows 75fold decrease in catalytic efficiency compared to the wild type enzyme) [Ortiz-Soto 2019]; H321L (the mutant shows 61fold decrease in catalytic efficiency compared to the wild type enzyme) [Ortiz-Soto 2019]; H321R (the mutant shows 82fold decrease in catalytic efficiency compared to the wild type enzyme) [Ortiz-Soto 2019]; H321S (the mutant shows 234fold decrease in catalytic efficiency compared to the wild type enzyme) [Ortiz-Soto 2019]; Q301A (the mutant shows 55fold decrease in catalytic efficiency compared to the wild type enzyme) [Ortiz-Soto 2019]; Q301E (the mutant shows 2fold decrease in catalytic efficiency compared to the wild type enzyme) [Ortiz-Soto 2019]; T302M (the mutant shows wild type activity) [Ortiz-Soto 2019]; T302P (the mutant shows 3fold decrease in catalytic efficiency compared to the wild type enzyme) [Ortiz-Soto 2019]; W61A (the mutant shows 137fold decrease in catalytic efficiency compared to the wild type enzyme) [Ortiz-Soto 2019]; W61N (the mutant shows 3708fold decrease in catalytic efficiency compared to the wild type enzyme) [Ortiz-Soto 2019]
pH optimum in Pseudomonas syringae: 5.8-6.6 (sucrose hydrolysis) [Visnapuu 2015]
Temperature optimum in Pseudomonas syringae: 60 °C (sucrose hydrolysis) [Visnapuu 2015]
Application in Pseudomonas syringae: synthesis (production of the artificial sweetener, lactosucrose) [Park 2005]
Names used in Pseudomonas syringae: Lsc [Visnapuu 2015]; Lsc3 [Ortiz-Soto 2019]; T1-LS [Jakob 2019]

Protein in Halomonas smyrnensis: sacB (M1QZ44) [Kirtel 2018]
Substrates and products in Halomonas smyrnensis: the enzyme cannot hydrolyze levan from Halomonas smyrnensis, Zymomonas mobilis and Bacillus subtilis, and inulin from chicory [Kirtel 2018]; sucrose -> levan + fructooligosaccharides (the reaction occurs only in the presence of high salt concentrations (more than 1.5 M NaCl)) [Kirtel 2018]; sucrose + cellobiose -> fructosylated cellobiose + ? [Kirtel 2018]; sucrose + galactose -> Fru(beta-2,6)Gal + ? [Kirtel 2018]; sucrose + glucose -> 1-kestotriose + 6-kestotriose + 1-kestotetraose + ? [Kirtel 2018]; sucrose + L-arabinose -> 6-kestotriose + ? [Kirtel 2018]; sucrose + L-arabinose -> 6-kestotriose + fructosylated L-arabinose [Kirtel 2018]; sucrose + lactose -> fructosylated lactose + ? [Kirtel 2018]; sucrose + raffinose -> Fru(beta-2,1)Gal + fructosylated lactose + fructosylated cellobiose + 1-kestotriose + 6-kestotriose + ? [Kirtel 2018]
Activators (+) in Halomonas smyrnensis: EDTA (1 mM EDTA enhances the enzyme activity by 31%) [Kirtel 2018]; NaCl (the enzyme requires at least 1.5 M NaCl to be active and shows maximum activity in the presence of 3.5 M NaCl) [Kirtel 2018]
Inhibitors (-) in Halomonas smyrnensis: Ba2+ (complete inhibition at 5 mM) [Kirtel 2018]; Ca2+ (1% residual activity at 1 mM) [Kirtel 2018]; Co2+ (complete inhibition at 1 mM) [Kirtel 2018]; Cu2+ (complete inhibition at 1 mM) [Kirtel 2018]; Fe2+ (complete inhibition at 1 mM) [Kirtel 2018]; KI [Kirtel 2018]; Mg2+ (61% residual activity at 5 mM) [Kirtel 2018]; Mn2+ (6% residual activity at 5 mM) [Kirtel 2018]; Na2S2O5 [Kirtel 2018]; NaBr [Kirtel 2018]; NaNO3 [Kirtel 2018]; Ni2+ (complete inhibition at 1 mM) [Kirtel 2018]; SDS (2% residual activity at 5 mM) [Kirtel 2018]; Triton X-100 (71% residual activity at 5 mM) [Kirtel 2018]
Subunits in Halomonas smyrnensis: x * 45000, SDS-PAGE [Kirtel 2018]; x * 47300, calculated from amino acid sequence [Kirtel 2018]
pH optimum in Halomonas smyrnensis: 5.9 [Kirtel 2018]
Temperature optimum in Halomonas smyrnensis: 37 °C [Kirtel 2018]
pI in Halomonas smyrnensis: 4.6 (calculated from amino acid sequence) [Kirtel 2018]
Stability in Halomonas smyrnensis: the enzyme is still very active at salt concentrations close to saturation (4.5 M NaCl) [Kirtel 2018]
Cloning in Halomonas smyrnensis: expressed in Escherichia coli BL21(DE3) cells [Kirtel 2018]
Purification in Halomonas smyrnensis: Ni-NTA column chromatography [Kirtel 2018]
Names used in Halomonas smyrnensis: Lsc [Kirtel 2018]

Protein in Hordeum vulgare: 2 closely similar isoforms; cv. Express [Sprenger 1995]; studied in [Duchateau 1995, Sprenger 1997, Hochstrasser 1998]
Natural substrates and products in Hordeum vulgare: sucrose + (2,6-beta-D-fructosyl)n -> glucose + (2,6-beta-D-fructosyl)n+1 (transgenic plants) [Sprenger 1995, Sprenger 1997]; sucrose + (2,6-beta-D-fructosyl)n -> glucose + (2,6-beta-D-fructosyl)n+1 (biosynthesis of fructans, important in assimilate partitioning and possibly in stress tolerance in plants) [Sprenger 1995]; sucrose + (2,6-beta-D-fructosyl)n -> glucose + (2,6-beta-D-fructosyl)n+1 (key enzyme for the formation of the graminans and phleins) [Duchateau 1995]; sucrose + (2,6-beta-D-fructosyl)n -> glucose + (2,6-beta-D-fructosyl)n+1 [Hochstrasser 1998]
Substrates and products in Hordeum vulgare: sucrose + (2,6-beta-D-fructosyl)n -> glucose + (2,6-beta-D-fructosyl)n+1 [Sprenger 1995, Sprenger 1997]; sucrose + (2,6-beta-D-fructosyl)n -> glucose + (2,6-beta-D-fructosyl)n+1 (various acceptors, e.g. fructosyl acceptors 2-1 linked or 2-6 linked, including water, the latter belongs to a fructosidase, i.e. invertase, activity of the purified enzyme, overview) [Duchateau 1995]; sucrose + D-glucose -> glucose + sucrose (exchange reaction) [Duchateau 1995]; sucrose + (2,6-beta-D-fructosyl)n -> glucose + (2,6-beta-D-fructosyl)n+1 (additional beta-fructosidase, i.e. invertase, sucrose-sucrose 1-fructosyltransferase, and sucrose-sucrose 6-fructosyltransferase activities of recombinant enzyme from Pichia pastoris) [Hochstrasser 1998]
Specific activity in Hordeum vulgare: levansucrase and additional beta-fructosidase, i.e. invertase, sucrose-sucrose 1-fructosyltransferase, and sucrose-sucrose 6-fructosyltransferase activities of recombinant enzyme from Pichia pastoris, overview [Hochstrasser 1998]
Source tissue in Hordeum vulgare: leaf [Duchateau 1995]
Variants in Hordeum vulgare: construction of transgenic Nicotiana plumbaginifolia plants that transiently express the functional levansucrase [Sprenger 1995]; construction of transgenic Nicotiana tabacum and Cichorium intybus plants expressing the 6-SFT gene via Agrobacterium tumefaciens infection, levansucrase activity in leaf and root extracts, levan analysis [Sprenger 1997]; enzyme functionally expressed in Pichia pastoris and secreted into the medium shows additional sucrose-sucrose 1-fructosyltransferase activity, methanol induction [Hochstrasser 1998]
Subunits in Hordeum vulgare: dimer (1 * 49000 + 1 * 23000, SDS-PAGE) [Sprenger 1995]; dimer (1 * 50000 + 1 * 20000, about, SDS-PAGE) [Duchateau 1995]
Molecular weight in Hordeum vulgare: amino acid sequence [Sprenger 1995]; 23000 Da (1 * 49000 + 1 * 23000, SDS-PAGE) [Sprenger 1995]; 49000 Da (1 * 49000 + 1 * 23000, SDS-PAGE) [Sprenger 1995]; 67000 Da (gel filtration) [Sprenger 1995, Duchateau 1995]; 20000 Da (1 * 50000 + 1 * 20000, about, SDS-PAGE) [Duchateau 1995]; 50000 Da (1 * 50000 + 1 * 20000, about, SDS-PAGE) [Duchateau 1995]
pH optimum in Hordeum vulgare: 5.75 (assay at) [Sprenger 1995, Duchateau 1995]
Temperature optimum in Hordeum vulgare: 27 °C (assay at) [Sprenger 1995, Duchateau 1995]
Cloning in Hordeum vulgare: expression in Escherichia coli [Sprenger 1995, Sprenger 1997, Hochstrasser 1998]; screening of barley cDNA library, cloning, transient functional expression in Nicotiana plumbaginifolia protoplasts under control of cauliflower mosaic virus 35S promotor [Sprenger 1995]; expression in Nicotiana tabacum and Cichorium intybus plants [Sprenger 1997]; expression in Pichia pastoris X-33 from plasmid containing the N-terminal signal sequence of Saccharomyces cerevisiae alpha-factor for entry into the secretory pathway, secretion into the medium [Hochstrasser 1998]
Purification in Hordeum vulgare: partial purification [Sprenger 1995]
Names used in Hordeum vulgare: 6-SFT [Sprenger 1995, Sprenger 1997, Hochstrasser 1998]; sucrose:fructan 6-fructosyltransferase [Sprenger 1995, Sprenger 1997, Hochstrasser 1998]

Protein in Pseudomonas savastanoi pv. phaseolicola: studied in [Sauerstein 1988, Hettwer 1995]
Substrates and products in Pseudomonas savastanoi pv. phaseolicola: raffinose + (2,6-beta-D-fructosyl)n -> galactose + (2,6-beta-D-fructosyl)n+1 (in 0.38 M phosphate buffer) [Sauerstein 1988]; sucrose + (2,6-beta-D-fructosyl)n -> glucose + (2,6-beta-D-fructosyl)n+1 [Sauerstein 1988]; sucrose + (2,6-beta-D-fructosyl)n <=> glucose + (2,6-beta-D-fructosyl)n+1 (product: molecular weight of levan product is dependent on temperature, salinity, and sucrose concentration) [Hettwer 1995]
Activators (+) in Pseudomonas savastanoi pv. phaseolicola: elugent (slight activation at 1%) [Hettwer 1995]; Tween 20 (slight activation at 1%) [Hettwer 1995]
Inhibitors (-) in Pseudomonas savastanoi pv. phaseolicola: D-glucose (complete inhibition at 30 mM) [Hettwer 1995]; mannose (no inhibition) [Hettwer 1995]; arabinose is not inhibitory [Hettwer 1995]; NaCl (30% of the protein is precipitated at 2 M NaCl) [Hettwer 1995]; proteinase K (proteinase K has no effect) [Hettwer 1995]; Urea (6 M urea decreased the activity by 40%) [Hettwer 1995]
KM in Pseudomonas savastanoi pv. phaseolicola: 160 mM for sucrose [Hettwer 1995]
Specific activity in Pseudomonas savastanoi pv. phaseolicola: 298 µmol/min/mg (purified enzyme) [Hettwer 1995]
Localisation in Pseudomonas savastanoi pv. phaseolicola: extracellular [Sauerstein 1988, Hettwer 1995]; intracellular [Sauerstein 1988]
Subunits in Pseudomonas savastanoi pv. phaseolicola: x * 45000, SDS-PAGE [Hettwer 1995]
Molecular weight in Pseudomonas savastanoi pv. phaseolicola: amino acid N-terminal sequence alignment [Hettwer 1995]; 45000 Da (x * 45000, SDS-PAGE) [Hettwer 1995]; 68000 Da (gel filtration) [Hettwer 1995]
pH optimum in Pseudomonas savastanoi pv. phaseolicola: 6 (in 3.8 M phosphate buffer) [Sauerstein 1988]; 6.5 (in 0.24 M phosphate buffer) [Sauerstein 1988]; 6 [Hettwer 1995]
pH range in Pseudomonas savastanoi pv. phaseolicola: 4.8-6.8 (about half-maximal activity at pH 4.8 and pH 6.8) [Hettwer 1995]
Temperature optimum in Pseudomonas savastanoi pv. phaseolicola: 30 °C (in 0.24 M phosphate buffer) [Sauerstein 1988]; 55 °C (in 0.38 M phosphate buffer) [Sauerstein 1988]; 18 °C (levan synthesis) [Hettwer 1995]; 60 °C (sucrose hydrolysis) [Hettwer 1995]
Temperature range in Pseudomonas savastanoi pv. phaseolicola: 18-60 °C [Hettwer 1995]
Stability in Pseudomonas savastanoi pv. phaseolicola: 1% deoxycholate reduces the activity by 4%, 10% SDS decreases the activity by 27% [Hettwer 1995]
Storage in Pseudomonas savastanoi pv. phaseolicola: 4°C, no loss of activity, 6 months [Hettwer 1995]

Protein in Clostridium acetobutylicum: studied in [Gao 2017]
Substrates and products in Clostridium acetobutylicum: sucrose + sucrose -> D-glucose + levan (the enzyme has high product specificity, and no fructooligosaccharide is identified in the product) [Gao 2017]
Metals and ions in Clostridium acetobutylicum: Ba2+ (107% activity at 5 mM) [Gao 2017]; Ca2+ (113% activity at 5 mM) [Gao 2017]; K+ (118% activity at 5 mM) [Gao 2017]; Mg2+ (115% activity at 5 mM) [Gao 2017]; Mn2+ (128% activity at 5 mM) [Gao 2017]; not influenced by Rb+, Na+, Co2+ and Li+ [Gao 2017]; Ni2+ (109% activity at 5 mM) [Gao 2017]; Sn2+ (143% activity at 5 mM) [Gao 2017]
Inhibitors (-) in Clostridium acetobutylicum: Ag+ (2% residual activity at 5 mM) [Gao 2017]; Al3+ (55% residual activity at 5 mM) [Gao 2017]; Cu2+ (5% residual activity at 5 mM) [Gao 2017]; EDTA (36% residual activity at 5 mM) [Gao 2017]; Fe2+ (50% residual activity at 5 mM) [Gao 2017]; Hg2+ (2% residual activity at 5 mM) [Gao 2017]; not inhibited by urea [Gao 2017]; SDS (3% residual activity at 5 mM) [Gao 2017]; Zn2+ (41% residual activity at 5 mM) [Gao 2017]
IC50 in Clostridium acetobutylicum: 5 mM for Fe2+ (at pH 5.9 and 50°C) [Gao 2017]
KM in Clostridium acetobutylicum: 64 mM for sucrose (at pH 5.9 and 50°C) [Gao 2017]
pH optimum in Clostridium acetobutylicum: 6 [Gao 2017]
pH range in Clostridium acetobutylicum: 4-7 (the enzyme activity is greatly reduced at pH below 4.0 or above pH 7.0) [Gao 2017]
Temperature optimum in Clostridium acetobutylicum: 60 °C [Gao 2017]
Temperature range in Clostridium acetobutylicum: 30-70 °C (the enzyme activity is greatly reduced at temperatures below 30°C or above 70°C. At temperatures higher than 70°C, the enzyme is inactive) [Gao 2017]
pH stability in Clostridium acetobutylicum: 4-8 (after 30 min incubation, the enzyme retains about 60, 100, 98, 58, and 62% activity at pH 4.0, 5.0, 6.0, 7.0 and 8.0, respectively) [Gao 2017]
Thermal stability in Clostridium acetobutylicum: 20-70 °C (after 30 min incubation, the enzyme retains about 20, 45, 75, 100, 30 and 20% activity at 20, 30, 40, 50, 60 and 70°C, respectively) [Gao 2017]
Cloning in Clostridium acetobutylicum: expressed in Escherichia coli BL21(DE3) cells [Gao 2017]
Purification in Clostridium acetobutylicum: Ni-NTA agarose column chromatography [Gao 2017]
Names used in Clostridium acetobutylicum: SacB [Gao 2017]

Protein in Limosilactobacillus reuteri: lev (Q8GGV4) [Ozimek 2005]; studied in [Malten 2006, Biedendieck 2007, Ozimek 2006, Visnapuu 2015]
Substrates and products in Limosilactobacillus reuteri: alpha-D-galactopyranosyl-1,2-beta-D-fructofuranoside + alpha-D-galactopyranosyl-1,2-beta-D-fructofuranoside -> ? (besides the major product, levan, the enzyme produces two galactosyloligofructosides with D-Gal-Fru) [Biedendieck 2007]; alpha-D-mannopyranosyl-1,2-beta-D-fructofuranoside + alpha-D-mannopyranosyl-1,2-beta-D-fructofuranoside -> ? (only one mannosyloligofructoside is formed) [Biedendieck 2007]; alpha-D-xylopyranosyl-1,2-beta-D-fructofuranoside + alpha-D-xylopyranosyl-1,2-beta-D-fructofuranoside -> ? (besides the major product, levan, the enzyme produces at least three different xylosyloligofructosides with D-Xyl-Fru) [Biedendieck 2007]; sucrose -> levan + kestose (at concentrations below 85 mM (at 37°C). Above 85 mM sucrose, the transglycosylation activity of Lev gradually becomes significant. Transglycosylation never exceeds 50% of total enzyme activity) [Ozimek 2006]; 2 sucrose -> 6-kestose + D-glucose [Visnapuu 2015]; levan synthesis, the first reaction of levan synthesis is formation of 6-kestose from two molecules of sucrose, one acting as a fructosyl donor and the other as an acceptor. 6-Kestose is further extended through numerous transfructosylation reactions [Visnapuu 2015]
Metals and ions in Limosilactobacillus reuteri: Ca2+ (Ca2+ play an important structural role. At 45°C the mutant enzymes D500A and D500N are inactive in the absence of Ca2+ ions, with, respectively, 15% and 45% of wild-type activity remaining in the presence of 1 mM Ca2+. In the presence of 1 mM Ca2+ mutant enzymes display highest activity at 40°C. In the absence of Ca2+ ions, the optimal temperature is 30°C) [Ozimek 2005]; Ca2+ (stimulates activity, Asp500 residues play an important role in Ca2+ binding) [Ozimek 2005]
Function in Limosilactobacillus reuteri: physiological function (in addition to fructooligosaccharides, levansucrases produce polymeric levan, degree of polymerization of which can be very high) [Visnapuu 2015]
Localisation in Limosilactobacillus reuteri: extracellular [Malten 2006, Visnapuu 2015]
Source tissue in Limosilactobacillus reuteri: culture medium [Malten 2006]
Variants in Limosilactobacillus reuteri: D500A (at 45°C the mutant enzyme is inactive in absence of Ca2+, 45% of wild-type activity remains in presence of 1 mM Ca2+) [Ozimek 2005]; D500A (at 45°C the mutant enzyme is inactive in the absence of Ca2+ ions, with 15% of wild-type activity remaining in the presence of 1 mM Ca2+. In the presence of 1 mM Ca2+ mutant enzyme displays highest activity at 40°C. In the absence of Ca2+ ions, the optimal temperature is 30°C) [Ozimek 2005]; D500N (at 45°C the mutant enzyme is inactive in absence of Ca2+, 45% of wild-type activity remains in presence of 1 mM Ca2+) [Ozimek 2005]; D500N (at 45°C the mutant enzyme is inactive in the absence of Ca2+ ions, with 45% of wild-type activity remaining in the presence of 1 mM Ca2+. In the presence of 1 mM Ca2+ mutant enzyme displays highest activity at 40°C. In the absence of Ca2+ ions, the optimal temperature is 30°C) [Ozimek 2005]
Temperature optimum in Limosilactobacillus reuteri: 30 °C (in the absence of Ca2+ ions, the optimal temperature of mutant enzyme D500N and D500A is 30°C) [Ozimek 2005]; 30 °C (maximal activity of mutant enzymes D500N and D500A in absence of Ca2+) [Ozimek 2005]; 40 °C (in the presence of 1 mM Ca2+ mutant enzymes D500N and D500A display highest activity at 40°C) [Ozimek 2005]; 40 °C (maximal activity of mutant enzymes D500N and D500A in presence of 1 mM Ca2+) [Ozimek 2005]
Thermal stability in Limosilactobacillus reuteri: Ca2+ protects against thermal inactivation [Ozimek 2005]
Cloning in Limosilactobacillus reuteri: expression of wild-type and mutant enzymes in Escherichia coli [Ozimek 2005]; a multiple vector system for the production and export of recombinant affinity-tagged proteins in Bacillus megaterium is developed. Up to 1 mg/liter of a His6-tagged or Strep-tagged Lactobacillus reuteri levansucrase is directed into the growth medium, using the Bacillus megaterium esterase LipA signal peptide [Malten 2006]; affinity tagged Lactobacillus reuteri levansucrase produced by Bacillus megaterium [Biedendieck 2007]
Purification in Limosilactobacillus reuteri: one-step purification of affinity-tagged heterologous levansucrase from growth medium [Malten 2006]; purification of affinity tagged Lactobacillus reuteri levansucrase produced by Bacillus megaterium. The gentle one-step purification method for the recombinant protein directly from the cell-free growth medium provides an alternative to Escherichia coli production and purification systems, where cell disruption, several centrifugation steps, and often more than one purification step are necessary. The one-step purification yields comparable amounts of pure and active enzyme [Biedendieck 2007]
Names used in Limosilactobacillus reuteri: Lev [Ozimek 2006]

References:
[Sauerstein 1988] Sauerstein, J.; Reuter, G. Detection and characterization of a levansucrase and a sucrase in Pseudomonas syringae pv. phaseolicola (1988), J. Basic Microbiol., 28, 667-672.
[Hettwer 1995] Hettwer, U.; Gross, M.; Rudolph, K. Purification and characterization of an extracellular levansucrase from Pseudomonas syringae pv. phaseolicola (1995), J. Bacteriol., 177, 2834-2839.
[Sprenger 1995] Sprenger, N.; Bortlik, K.; Brandt, A.; Boller, T.; Wiemken, A. Purification, cloning, and functional expression of sucrose:fructan 6-fructosyltransferase, a key enzyme of fructan synthesis in barley (1995), Proc. Natl. Acad. Sci. USA, 92, 11652-11656.
[Duchateau 1995] Duchateau, N.; Bortlik, K.; Simmen, U.; Wiemken, A.; Bancal, P. Sucrose:fructan 6-fructosyltransferase, a key enzyme for diverting carbon from sucrose to fructan in barley leaves (1995), Plant Physiol., 107, 1249-1255.
[Perez Oseguera 1996] Perez Oseguera, M.A.; Guereca, L.; Lopez-Munguia, A. Properties of levansucrase from Bacillus circulans (1996), Appl. Microbiol. Biotechnol., 45, 465-471.
[Sprenger 1997] Sprenger, N.; Schellenbaum, L.; van Dun, K.; Boller, T.; Wiemken, A. Fructan synthesis in transgenic tobacco and chicory plants expressing barley sucrose: fructan 6-fructosyltransferase (1997), FEBS Lett., 400, 355-358.
[Hochstrasser 1998] Hochstrasser, U.; Luscher, M.; De Virgilio, C.; Boller, T.; Wiemken, A. Expression of a functional barley sucrose-fructan 6-fructosyltransferase in the methylotrophic yeast Pichia pastoris (1998), FEBS Lett., 440, 356-360.
[Ozimek 2005] Ozimek, L.K.; Euverink, G.J.; van der Maarel, M.J.; Dijkhuizen, L. Mutational analysis of the role of calcium ions in the Lactobacillus reuteri strain 121 fructosyltransferase (levansucrase and inulosucrase) enzymes (2005), FEBS Lett., 579, 1124-1128.
[Malten 2006] Malten, M.; Biedendieck, R.; Gamer, M.; Drews, A.C.; Stammen, S.; Buchholz, K.; Dijkhuizen, L.; Jahn, D. A Bacillus megaterium plasmid system for the production, export, and one-step purification of affinity-tagged heterologous levansucrase from growth medium (2006), Appl. Environ. Microbiol., 72, 1677-1679.
[Biedendieck 2007] Biedendieck, R.; Beine, R.; Gamer, M.; Jordan, E.; Buchholz, K.; Seibel, J.; Dijkhuizen, L.; Malten, M.; Jahn, D. Export, purification, and activities of affinity tagged Lactobacillus reuteri levansucrase produced by Bacillus megaterium (2007), Appl. Microbiol. Biotechnol., 74, 1062-1073.
[Park 2005] Park, N.H.; Choi, H.J.; Oh, D.K. Lactosucrose production by various microorganisms harboring levansucrase activity (2005), Biotechnol. Lett., 27, 495-497.
[Li 2006] Li, H.; Schenk, A.; Srivastava, A.; Zhurina, D.; Ullrich, M.S. Thermo-responsive expression and differential secretion of the extracellular enzyme levansucrase in the plant pathogenic bacterium Pseudomonas syringae pv. glycinea (2006), FEMS Microbiol. Lett., 265, 178-185.
[Ozimek 2006] Ozimek, L.K.; Kralj, S.; van der Maarel, M.J.; Dijkhuizen, L. The levansucrase and inulosucrase enzymes of Lactobacillus reuteri 121 catalyse processive and non-processive transglycosylation reactions (2006), Microbiology, 152, 1187-1196.
[Laue 2006] Laue, H.; Schenk, A.; Li, H.; Lambertsen, L.; Neu, T.R.; Molin, S.; Ullrich, M.S. Contribution of alginate and levan production to biofilm formation by Pseudomonas syringae (2006), Microbiology, 152, 2909-2918.
[Abdel-fattah 2008] Abdel-fattah, A.; El-Refai, H.; Mostafa, F. Biosynthesis of levansucrase by free and immobilized cells of Bacillus circulans including continuous fermentation (2008), Acta Pharm. Sci., 50, 203-212.
[El-Refai 2009a] El-Refai, H.; Abdel-Fattah, A.; Mostafa, F. Immobilization and properties of Bacillus circulans levansucrase (2009), Acta Pharm. Sci., 51, 149-156.
[El-Refai 2009b] El-Refai, H.; Abdel-Fattah, A.; Mostafa, F. Enzymic synthesis of levan and fructo-oligosaccharides by Bacillus circulans and improvement of levansucrase stability by carbohydrate coupling (2009), World J. Microbiol. Biotechnol., 25, 821-827.
[Visnapuu 2015] Visnapuu, T.; Mardo, K.; Alamaee, T. Levansucrases of a Pseudomonas syringae pathovar as catalysts for the synthesis of potentially prebiotic oligo- and polysaccharides (2015), New Biotechnol., 32, 597-605.
[Kirtel 2018] Kirtel, O.; Menendez, C.; Versluys, M.; Van den Ende, W.; Hernandez, L.; Toksoy Oener, E. Levansucrase from Halomonas smyrnensis AAD6T first halophilic GH-J clan enzyme recombinantly expressed, purified, and characterized (2018), Appl. Microbiol. Biotechnol., 102, 9207-9220 .
[Ortiz-Soto 2019] Ortiz-Soto, M.E.; Porras-Dominguez, J.R.; Seibel, J.; Lopez-Munguia, A. A close look at the structural features and reaction conditions that modulate the synthesis of low and high molecular weight fructans by levansucrases (2019), Carbohydr. Polym., 219, 130-142 .
[Jakob 2019] Jakob, F.; Quintero, Y.; Musacchio, A.; Estrada-de Los Santos, P.; Hernandez, L.; Vogel, R.F. Acetic acid bacteria encode two levansucrase types of different ecological relationship (2019), Environ. Microbiol., 21, 4151-4165 .
[Gao 2017] Gao, S.; Qi, X.; Hart, D.J.; Gao, H.; An, Y. Expression and characterization of levansucrase from Clostridium acetobutylicum (2017), J. Agric. Food Chem., 65, 867-871 .